Biosynthesis of meridamycin in Streptomyces sp.

Organism: Streptomyces sp. (NCBI taxon 1931)
Biosynthetic class: NRPS, Type I; PKS
Locus: DL080157.1
Annotation: completeness unknown, quality questionable.

Compounds
meridamycin: C45H75NO12, 821.5289 Da; SMILES CC\C1=C/C[C@H](OC(=O)C2CCCCN2C(=O)C(=O)[C@]2(O)O[C@@H](CC[C@H]2C)C[C@H](O)[C@H](C)[C@@H](O)C[C@@H](O)C[C@H](O)\C(C)=C/[C@@H](C)CC(C)[C@@H]1O)C(\C)=C\[C@@H](C)[C@@H](C)O; bioactivity: neuroprotective

Genes, in cluster order
ctg1_orf1 (77 aa, + strand)
ctg1_orf2 (296 aa, + strand)
ctg1_orf3 (522 aa, + strand)
ctg1_orf4 (219 aa, + strand)
ctg1_orf5 (280 aa, + strand)
ctg1_orf6 (115 aa, + strand)
ctg1_orf7 (295 aa, + strand)
ctg1_orf8 (398 aa, + strand)
ctg1_orf9 (315 aa, + strand)
ctg1_orf10 (207 aa, + strand)
ctg1_orf11 (67 aa, + strand)
ctg1_orf12 (54 aa, + strand)
ctg1_orf13 (1 aa, + strand)
ctg1_orf14 (533 aa, + strand)
ctg1_orf15 (292 aa, + strand)
ctg1_orf16 (319 aa, + strand)
ctg1_orf17 (233 aa, + strand)
ctg1_orf18 (333 aa, + strand)
ctg1_orf19 (1557 aa, + strand). predicted role: biosynthetic; domain order Condensation_LCL - AMP-binding - PCP - Condensation_LCL
ctg1_orf20 (5695 aa, + strand). predicted role: biosynthetic; domain order PKS_KS(Hybrid-KS) - PKS_AT - ACP - PKS_KS(Modular-KS) - PKS_AT - PKS_KR - PKS_PP - PKS_KS(Modular-KS) - PKS_AT - PKS_DH - PKS_KR - PKS_PP - PKS_KS(Modular-KS) - PKS_AT - PKS_KR - PKS_PP - PKS_Docking_Cterm
ctg1_orf21 (7102 aa, + strand). predicted role: biosynthetic; domain order PKS_Docking_Nterm - PKS_KS(Modular-KS) - PKS_AT - PKS_DH - PKS_KR - PKS_PP - PKS_KS(Modular-KS) - PKS_AT - PKS_KR - PKS_PP - PKS_KS(Modular-KS) - PKS_AT - PKS_DH - PKS_ER - PKS_KR - ACP - PKS_KS(Modular-KS) - PKS_AT - PKS_DH - PKS_KR - PKS_PP - PKS_Docking_Cterm
ctg1_orf22 (7968 aa, + strand). predicted role: biosynthetic; domain order PKS_Docking_Nterm - PKS_KS(Modular-KS) - PKS_AT - PKS_KR - PKS_PP - PKS_KS(Modular-KS) - PKS_AT - PKS_KR - PKS_PP - PKS_KS(Modular-KS) - PKS_AT - PKS_KR - PKS_PP - PKS_KS(Modular-KS) - PKS_AT - PKS_KR - ACP - PKS_KS(Modular-KS) - PKS_AT - PKS_KR - ACP - PKS_KS(Modular-KS)
ctg1_orf23 (3223 aa, + strand). predicted role: biosynthetic; domain order PKS_AT - PKS_DH - PKS_ER - PKS_KR - PKS_PP - PKS_KS(Modular-KS) - PKS_AT - PKS_DH - PKS_KR - PKS_PP
ctg1_orf24 (397 aa, + strand). predicted role: biosynthetic, additional; domains p450
ctg1_orf25 (144 aa, + strand)
ctg1_orf26 (4 aa, + strand)
ctg1_orf27 (42 aa, + strand)
ctg1_orf28 (495 aa, + strand)
ctg1_orf29 (30 aa, + strand)
ctg1_orf30 (280 aa, + strand)
ctg1_orf31 (309 aa, + strand). predicted role: transport
ctg1_orf32 (257 aa, + strand)
ctg1_orf33 (247 aa, + strand)
ctg1_orf34 (153 aa, + strand)
ctg1_orf35 (332 aa, + strand)
ctg1_orf36 (214 aa, + strand)
ctg1_orf37 (302 aa, + strand)
ctg1_orf38 (166 aa, + strand)
ctg1_orf39 (503 aa, + strand). predicted role: biosynthetic, additional; domains DAO
ctg1_orf40 (153 aa, + strand)
ctg1_orf41 (800 aa, + strand)
ctg1_orf42 (138 aa, + strand)

References: PMID 17159202